MNXR206251: reaction in the MetaNetX namespace

Reaction: 1-Nonadecanoylglycerophosphocholine, Sn1-Lpc (19:0) (MNXM1560706) [side 1] = 1-Nonadecanoylglycerophosphocholine, Sn1-Lpc (19:0) (MNXM1560706) [side 2]
Mass and charge balanced. Transport between compartments.
Compounds:
- 1-Nonadecanoylglycerophosphocholine, Sn1-Lpc (19:0) (MNXM1560706; vmhM:pcholn19_hs), C27H57NO7P, charge 1, SMILES CCCCCCCCCCCCCCCCCCC(=O)OCC(O)COP(=O)(O)OCC[N+](C)(C)C

The same reaction in each source database:
- VMH PCHOLN19_HSt1e: 1-Nonadecanoylglycerophosphocholine, Sn1-Lpc (19:0) [extracellular] => 1-Nonadecanoylglycerophosphocholine, Sn1-Lpc (19:0) [cytosol]
